EC 4.1.1.53: phenylalanine decarboxylase (BRENDA)
Reaction: L-phenylalanine = Phenylethylamine + CO2
Class: Lyases > Carbon-carbon lyases > Carboxy-lyases
Synonyms: More, Aromatic L-amino acid decarboxylase, AADC, Decarboxylase, phenylalanine, L-Phenylalanine decarboxylase, PDC, PDC2, PDC1, L-tyrosine/L-phenylalanine decarboxylase, disA, phenylalanine decarboxylase 1, amino acid decarboxylase, phenylalanine decarboxylase 2
BRENDA pathways: (S)-reticuline biosynthesis; catecholamine biosynthesis; histidine metabolism; serotonin metabolism; tryptophan metabolism
KEGG pathways: Betalain biosynthesis; Biosynthesis of secondary metabolites; Histidine metabolism; Indole alkaloid biosynthesis; Isoquinoline alkaloid biosynthesis; Phenylalanine metabolism; Tryptophan metabolism; Tyrosine metabolism
MetaCyc pathways: (S)-reticuline biosynthesis I; L-dopa degradation II (bacterial); L-phenylalanine degradation IV (mammalian, via side chain); L-tryptophan degradation VI (via tryptamine); L-tryptophan degradation X (mammalian, via tryptamine); beta-carboline biosynthesis; betaxanthin biosynthesis; betaxanthin biosynthesis (via dopamine); catecholamine biosynthesis; histamine biosynthesis; hydroxycinnamic acid serotonin amides biosynthesis; indole-3-acetate biosynthesis II; phenylethanol biosynthesis; psilocybin biosynthesis; secologanin and strictosidine biosynthesis; serotonin and melatonin biosynthesis

Protein in Cavia aperea: guinea pig [Lovenberg 1962]
Natural substrates and products in Cavia aperea: involved in amine formation from natural amino acids prior to excretion [Lovenberg 1962]
Substrates and products in Cavia aperea: 3,4-Dihydroxyphenylalanine -> Dopamine + CO2 [Lovenberg 1962]; 5-Hydroxytryptophan -> Serotonin + CO2 [Lovenberg 1962]; Histidine -> Histamine + CO2 [Lovenberg 1962]; L-phenylalanine -> phenylethylamine + CO2 [Lovenberg 1962]; L-Tyrosine -> Tyramine + CO2 [Lovenberg 1962]; Tryptophan -> Tryptamine + CO2 [Lovenberg 1962]
Cofactors in Cavia aperea: pyridoxal 5'-phosphate [Lovenberg 1962]
Activators (+) in Cavia aperea: Benzene (stimulates decarboxylation of natural amino acids) [Lovenberg 1962]
Inhibitors (-) in Cavia aperea: 5-hydroxytryptophan (complete inhibition at 0.001 mM) [Lovenberg 1962]; alpha-Methyl-3,4-dihydroxyphenylalanine (competitive) [Lovenberg 1962]; alpha-Methyl-5-hydroxyphenylalanine [Lovenberg 1962]; alpha-Methyl-m-tyrosine [Lovenberg 1962]; alpha-Methyltryptophan [Lovenberg 1962]; p-chloromercuribenzoate (complete inhibition at 0.01 mM) [Lovenberg 1962]
KM in Cavia aperea: 0.002 mM for 5-hydroxytryptophan [Lovenberg 1962]; 0.04 mM for 3,4-dihydroxyphenylalanine [Lovenberg 1962]; 0.3 mM for tryptophan [Lovenberg 1962]; 1.3 mM for p-tyrosine [Lovenberg 1962]; 2 mM for phenylalanine [Lovenberg 1962]; 2.2 mM for histidine [Lovenberg 1962]
Source tissue in Cavia aperea: kidney [Lovenberg 1962]; liver [Lovenberg 1962]; stomach [Lovenberg 1962]
pH optimum in Cavia aperea: 9 [Lovenberg 1962]
Temperature optimum in Cavia aperea: 37 °C (enzyme assay at) [Lovenberg 1962]
Storage in Cavia aperea: 3¦C, 0.03 M phosphate buffer, pH 7, 40% loss of activity after 10 days, purified enzyme [Lovenberg 1962]

Protein in Rattus norvegicus: rat [Jebai 1997, David 1974]
Natural substrates and products in Rattus norvegicus: Phenylalanine -> ? [David 1974]; Tryptophan -> ? [David 1974]; Tyrosine -> ? [David 1974]
Substrates and products in Rattus norvegicus: 3,4-Dihydroxyphenylalanine -> Dopamine + CO2 [Jebai 1997]; 5-Hydroxytryptophan -> Serotonin + CO2 [Jebai 1997]
Cofactors in Rattus norvegicus: pyridoxal 5'-phosphate [David 1974]
Inhibitors (-) in Rattus norvegicus: 5-Aminooxymethyl-2-bromophenol (brocresine, 75 mg/kg body mass cause 98% inhibition of liver enzyme in vivo) [David 1974]; N1-(DL-Seryl)-N2-(2,3,4)-trihydroxybenzyl hydrazine (50 mg/kg cause 99% inhibition of liver enzyme in vivo) [David 1974]
KM in Rattus norvegicus: 0.066 mM for 5-hydroxytryptamine (cloned enzyme) [Jebai 1997]; 0.14 mM for L-dihydroxyphenylalanine (cloned enzyme) [Jebai 1997]
Specific activity in Rattus norvegicus: 1500 µmol/min/mg [Jebai 1997]; 1813 µmol/min/mg (5-hydroxytryptamine, cloned enzyme) [Jebai 1997]; 8444 µmol/min/mg (L-dihydroxyphenylalanine, cloned enzyme) [Jebai 1997]
Source tissue in Rattus norvegicus: brain [David 1974]; kidney [David 1974]; liver [David 1974]
Temperature optimum in Rattus norvegicus: 35 °C (enzyme assay at) [Jebai 1997]
Cloning in Rattus norvegicus: expressed in Escherichia coli [Jebai 1997]

Protein in Zea mays subsp. mays: LOC100037764 (A0A1D6FGI6), LOC542013 (A0A1D6H1J3) (LOC100037764 (A0A1D6FGI6): saccharata group, cv. Zlota Karlowa; LOC542013 (A0A1D6H1J3): saccharata group, cv. Zlota Karlowa) [Sytykiewicz 2016]
Natural substrates and products in Zea mays subsp. mays: L-phenylalanine -> phenylethylamine + CO2 [Sytykiewicz 2016]
Function in Zea mays subsp. mays: metabolism (the enzyme is involved in biosynthesis and trunover of 2-phenylethylamine in maize) [Sytykiewicz 2016]; metabolism (the enzyme is involved in biosynthesis and turnover of 2-phenylethylamine in maize) [Sytykiewicz 2016]
Expression in Zea mays subsp. mays: up-regulated (methyl jasmonate elicitation causes various changes in the contents of PEA, PAA and PE in the maize seedlings. Methyl jasmonate treatments leads to high upregulation of most genes in the 2-phenethylamine metabolism, including genes PDC1 and PDC2, with the exception of three genes (i.e. ADH1, ADH2 and AO2) whose expression is downregulated. One-day methyl jasmonate treatment (10-6 and 10-4 M) increases the PDC1 expression 1.3-10.2fold, whereas a 4-day exposure leads to 1.1fold and 3.1fold increased expression levels, respectively, compared to controls) [Sytykiewicz 2016]; up-regulated (methyl jasmonate elicitation causes various changes in the contents of PEA, PAA and PE in the maize seedlings. Methyl jasmonate treatments leads to high upregulation of most genes in the 2-phenethylamine metabolism, including genes PDC1 and PDC2, with the exception of three genes (i.e. ADH1, ADH2 and AO2) whose expression is downregulated. One-day methyl jasmonate treatment (10-6 and 10-4 M) increases the PDC2 expression 1.2-3.3fold, whereas a 4-day exposure leads to 1.1fold and 2.5fold increased expression levels, respectively, compared to controls) [Sytykiewicz 2016]
Source tissue in Zea mays subsp. mays: leaf [Sytykiewicz 2016]; root [Sytykiewicz 2016]; seedling [Sytykiewicz 2016]
Cloning in Zea mays subsp. mays: gene PDC1, enzyme expression analysis [Sytykiewicz 2016]; gene PDC2, enzyme expression analysis [Sytykiewicz 2016]
Names used in Zea mays subsp. mays: AADC [Sytykiewicz 2016]; amino acid decarboxylase [Sytykiewicz 2016]; PDC1 [Sytykiewicz 2016]; PDC2 [Sytykiewicz 2016]; phenylalanine decarboxylase 1 [Sytykiewicz 2016]; phenylalanine decarboxylase 2 [Sytykiewicz 2016]

Protein in Canis lupus: dog [Lovenberg 1962]
Substrates and products in Canis lupus: 3,4-Dihydroxyphenylalanine -> Dopamine + CO2 [Lovenberg 1962]; 5-Hydroxytryptophan -> Serotonin + CO2 [Lovenberg 1962]; Histidine -> Histamine + CO2 [Lovenberg 1962]; L-phenylalanine -> phenylethylamine + CO2 [Lovenberg 1962]; L-Tyrosine -> Tyramine + CO2 [Lovenberg 1962]; Tryptophan -> Tryptamine + CO2 [Lovenberg 1962]
Cofactors in Canis lupus: pyridoxal 5'-phosphate [Lovenberg 1962]
Source tissue in Canis lupus: brain [Lovenberg 1962]; kidney [Lovenberg 1962]; liver [Lovenberg 1962]
Purification in Canis lupus: brain stem enzyme, partial [Lovenberg 1962]

Protein in Achromobacter sp. / Micrococcus sp. / Sarcina sp. / Staphylococcus sp.: studied in [Nakazawa 1977]
Substrates and products in Achromobacter sp. / Micrococcus sp. / Sarcina sp. / Staphylococcus sp.: 3,4-Dihydroxyphenylalanine -> Dopamine + CO2 [Nakazawa 1977]; 5-Hydroxytryptophan -> Serotonin + CO2 [Nakazawa 1977]; L-phenylalanine -> phenylethylamine + CO2 [Nakazawa 1977]; L-Tyrosine -> Tyramine + CO2 [Nakazawa 1977]; Tryptophan -> Tryptamine + CO2 [Nakazawa 1977]
Cofactors in Achromobacter sp. / Micrococcus sp. / Sarcina sp. / Staphylococcus sp.: pyridoxal 5'-phosphate [Nakazawa 1977]
pH optimum in Achromobacter sp. / Micrococcus sp. / Sarcina sp. / Staphylococcus sp.: 9 [Nakazawa 1977]
Temperature optimum in Achromobacter sp. / Micrococcus sp. / Sarcina sp. / Staphylococcus sp.: 30 °C [Nakazawa 1977]

Protein in Pseudomonas putida: PP_2552 (Q88JU5) [Sim 2015]
Natural substrates and products in Pseudomonas putida: L-phenylalanine -> phenylethylamine + CO2 [Sim 2015]
Substrates and products in Pseudomonas putida: enzyme PDC from Pseudomonas putida is active on L-amino acids and shows higher substrate specificity for phenylalanine than for tyrosine [Sim 2015]
Cofactors in Pseudomonas putida: pyridoxal 5'-phosphate [Sim 2015]
Variants in Pseudomonas putida: genes PDC, TDC, TAL, SHT, and THT are introduced into engineered Escherichia coli strain HP-2 to synthesize N-(p-coumaroyl) phenethylamine and N-(p-coumaroyl) tyramine, method evaluation and optimization, overview. p-Coumaric acid is synthesized from tyrosine by TAL and phenethylamine is synthesized from phenylalanine by PDC. Therefore, the intracellular concentrations of both tyrosine and phenylalanine are critical for the final yield of N-(p-coumaroyl) phenethylamine [Sim 2015]
Cloning in Pseudomonas putida: gene PDC, recombinant expression in Escherichia coli strain HP-2, coexpression with genes TDC, TAL, SHT, and THT [Sim 2015]
Names used in Pseudomonas putida: cf. EC 4.1.1.28 [Sim 2015]; PDC [Sim 2015]

Protein in Micrococcus percitreus: studied in [Nakazawa 1977]
Natural substrates and products in Micrococcus percitreus: involved in biosynthesis of aromatic amines [Nakazawa 1977]
Cofactors in Micrococcus percitreus: pyridoxal 5'-phosphate [Nakazawa 1977]
Inhibitors (-) in Micrococcus percitreus: tryptamine (42% inhibition at 0.1% v/v) [Nakazawa 1977]
Specific activity in Micrococcus percitreus: 0.93 µmol/min/mg (cell-cycle-dependend) [Nakazawa 1977]
pH optimum in Micrococcus percitreus: 9 [Nakazawa 1977]
Temperature optimum in Micrococcus percitreus: 30 °C [Nakazawa 1977]

Protein in Enterococcus faecalis: studied in [Buckberry 1998]; commercial preparation [Ziadeh 2002]
Substrates and products in Enterococcus faecalis: S-(E-1,2-Dichlorovinyl)-L-cysteine -> ? [Buckberry 1998]
Cofactors in Enterococcus faecalis: pyridoxal 5'-phosphate (increase of activity towards S-(E-1,2-dichlorovinyl)-L-cysteine) [Buckberry 1998]
Specific activity in Enterococcus faecalis: 0.0054 µmol/min/mg (S-(E-1,2-dichlorovinyl)-L-cysteine) [Buckberry 1998]
Application in Enterococcus faecalis: analysis (use of enzyme for decarboxylation of phenylalanine to increase its volatility for continuous-flow isotopic analysis without introducing extraneous C or significant isotopic fractionation) [Ziadeh 2002]

Protein in Phaseolus vulgaris: studied in [Taylor 1987]
Specific activity in Phaseolus vulgaris: 0.0008 µmol/min/mg (D,L-phenylalanine) [Taylor 1987]; 0.0015 µmol/min/mg (L-phenylalanine) [Taylor 1987]
Source tissue in Phaseolus vulgaris: seedling [Taylor 1987]
Purification in Phaseolus vulgaris: partial [Taylor 1987]

Protein in Enterococcus faecium: pheDC (Q1JTV5) (strain RM58, previously named strain BIFI-85) [Marcobal 2006]
Substrates and products in Enterococcus faecium: L-phenylalanine -> phenylethylamine + CO2 [Marcobal 2006]; L-Tyrosine -> Tyramine + CO2 [Marcobal 2006]
Cloning in Enterococcus faecium: expressed in Escherichia coli strain DH5alphaF' [Marcobal 2006]
Names used in Enterococcus faecium: L-tyrosine/L-phenylalanine decarboxylase (bifunctional protein from Enterococcus faecium expressing L-phenylalanine and L-tyrosine decarboxylase activities) [Marcobal 2006]

Protein in Morganella morganii: studied in [Chen 1981]
Cofactors in Morganella morganii: pyridoxal 5'-phosphate [Chen 1981]
pH optimum in Morganella morganii: 5.5 (enzyme assay at) [Chen 1981]
Temperature optimum in Morganella morganii: 37 °C (enzyme assay at) [Chen 1981]

Protein in Homo sapiens: human [David 1974]
Cofactors in Homo sapiens: pyridoxal 5'-phosphate [David 1974]
Application in Homo sapiens: pharmacology (side-effects of pharmacologically active decarboxylation products considered) [David 1974]

Protein in Proteus mirabilis: studied in [Stevenson 2013]
Function in Proteus mirabilis: physiological function (enzyme expression in Escherichia coli blocks motility and results in a 50fold decrease in the expression of class 2 and class 3 flagellar genes fliA and fliC, respectively. The expression of flhDC encoding the class 1 activator of the flagellarcascade is unchanged by the expression at both the transcriptional and translational levels. Phenethylamine, a decarboxylation product derived from phenylalanine, is able to mimic the overexpression and decrease both motility and class 2/3 flagellar gene expression. Both enzyme overexpression and phenethylamine strongly inhibit biofilm formation in Escherichia coli. Enzyme overexpression and exogenous phenethylamine can also reduce motility in other enteric bacteria, but have no effect on motility in non-enteric Gram-negative bacteria) [Stevenson 2013]
Names used in Proteus mirabilis: disA [Stevenson 2013]

Protein in Pseudomonas putida ATCC 47054 / DSM 6125 / NCIMB 11950 / KT2440: PP_2552 (Q88JU5) [Sim 2015]
Natural substrates and products in Pseudomonas putida ATCC 47054 / DSM 6125 / NCIMB 11950 / KT2440: L-phenylalanine -> phenylethylamine + CO2 [Sim 2015]
Substrates and products in Pseudomonas putida ATCC 47054 / DSM 6125 / NCIMB 11950 / KT2440: enzyme PDC from Pseudomonas putida is active on L-amino acids and shows higher substrate specificity for phenylalanine than for tyrosine [Sim 2015]

Protein in no activity in Papaver somniferum: studied in [Taylor 1987]

References:
[Jebai 1997] Jebai, F.; Hanoun, N.; Hamon, M.; Thibault, J.; Peltre, G.; Gros, F.; Krieger, M. Expression, purification, and characterization of rat aromatic L-amino acid decarboxylase in Escherichia coli (1997), Protein Expr. Purif., 11, 185-194.
[Lovenberg 1962] Lovenberg, W.; Weissbach, H.; Udenfriend, S. Aromatic L-amino acid decarboxylase (1962), J. Biol. Chem., 237, 89-93.
[David 1974] David, J.C.; Dairman, W.; Udenfriend, S. On the importance of decarboxylation in the metabolism of phenylalanine, tyrosine, and tryptophan (1974), Arch. Biochem. Biophys., 160, 561-568.
[Chen 1981] Chen, K.C.S.; Holmes, K.K. A rapid procedure for detection of bacterial amino acid decarboxylases (1981), Anal. Biochem., 111, 60-66.
[Buckberry 1998] Buckberry, L.D.; Patel, R.; Hollingworth, L.; Teesdale-Spittle, P.H. Cysteine conjugate beta-lyase activity of amino acid decarboxylase (1998), Biochem. Soc. Trans., 26, 269.
[Nakazawa 1977] Nakazawa, H.; Sano, K.; Kumagai, H.; Yamada, H. Distribution and formation of aromatic L-amino acid decarboxylase in bacteria (1977), Agric. Biol. Chem., 41, 2241-2247.
[Taylor 1987] Taylor, D.C.; Whightman, F. Metabolism of D,L-chlorophenylalanines by phenylalanine aminotransferase isozymes purified from bushbean shoots (1987), Biochemistry, 26, 1279-1288.
[Ziadeh 2002] Ziadeh, B.I.; Michaud, A.L.; Saad, N.M.R.; Lewis, B.A.; Rafii, M.; Pencharz, P.B.; Brenna, J.T. Enzymatic decarboxylation of tyrosine and phenylalanine to enhance volatility for high-precision isotopic analysis (2002), Anal. Chem., 74, 479-483.
[Marcobal 2006] Marcobal, A.; de las Rivas, B.; Munoz, R. First genetic characterization of a bacterial beta-phenylethylamine biosynthetic enzyme in Enterococcus faecium RM58 (2006), FEMS Microbiol. Lett., 258, 144-149.
[Stevenson 2013] Stevenson, L.G.; Szostek, B.A.; Clemmer, K.M.; Rather, P.N. Expression of the DisA amino acid decarboxylase from Proteus mirabilis inhibits motility and class 2 flagellar gene expression in Escherichia coli (2013), Res. Microbiol., 164, 31-37.
[Sytykiewicz 2016] Sytykiewicz, H.; Horbowicz, M.; Wiczkowski, W.; Koczkodaj, D.; Mitrus, J.; Sawicki, T.; Slawianowska, J.; Szwed, M. Methyl jasmonate elicitation affects expression of genes involved in biosynthesis and turnover of 2-phenylethylamine in maize seedlings (2016), Acta Biol. Crac. Ser. Bot., 58, 67-80 .
[Sim 2015] Sim, G.; Yang, S.; Kim, B.; Ahn, J. Bacterial synthesis of N-hydroxycinnamoyl phenethylamines and tyramines (2015), Microb. Cell Fact., 14, 162 .